Recon3D flux-consistent model: Drug metabolism (part 4 of 7)
Organism: Homo sapiens
573 reactions and 55 genes.

- Oxygen + H+ + NADPH + acid metabolite of nifedipine → H2O + NADP+ + hydroxy metabolite of nifedipine in the endoplasmic reticulum. oxidation of acid metabolite of nifedipine in hepatocytes (EC 1.14.13.-, 1.14.14.1), encoded by CYP3A4 or CYP3A5. PMID 3203042, 12814972, 3609112. The most important site of oxidative drug metabolism of nifedipine is the hepatic cytochrome P-450 system, the activity of which can be altered by various factors. In vitro expriments suggested, CYP3A4 ; CYP3A5 both contribute to nifedipine biotransformation in human liver microsomes, with CYP3A5 being metabolically less active than CYP3A4 in general. Direct evidence of extensive trans-hepatic extraction of nifedipine in man has confirmed that the liver is the principal site of first pass metabolism.
- hydroxy metabolite of nifedipine [endoplasmic reticulum] ⇌ hydroxy metabolite of nifedipine [cytosol]. NFDOHitr, no gene assigned.
- H+ + hydroxy metabolite of nifedipine ⇌ H2O + lactone form of nifedipine in the cytosol. lactonization of hydroxy metabolite of nifedipine in hepatocytes, no gene assigned. PMID 3203042, 12814972, 3609112. The most important site of oxidative drug metabolism of nifedipine is the hepatic cytochrome P-450 system, the activity of which can be altered by various factors. In vitro expriments suggested, CYP3A4 ; CYP3A5 both contribute to nifedipine biotransformation in human liver microsomes, with CYP3A5 being metabolically less active than CYP3A4 in general. Direct evidence of extensive trans-hepatic extraction of nifedipine in man has confirmed that the liver is the principal site of first pass metabolism.
- lactone form of nifedipine [cytosol] ⇌ lactone form of nifedipine [extracellular space]. exit of lactone form of nifedipine into portal vein, no gene assigned. PMID 3203042. no transporter has been identified
- hydroxy metabolite of nifedipine [cytosol] ⇌ hydroxy metabolite of nifedipine [extracellular space]. exit of hydroxy metabolite of nifedipine into portal vein, no gene assigned. PMID 3203042. no transporter has been identified
- acid metabolite of nifedipine [endoplasmic reticulum] ⇌ acid metabolite of nifedipine [cytosol]. NFDACitr, no gene assigned.
- acid metabolite of nifedipine [cytosol] ⇌ acid metabolite of nifedipine [extracellular space]. exit of acid metabolite of nifedipine into portal vein, no gene assigned. PMID 3203042. no transporter has been identified
- Adenosine 3,5-Bismonophosphate [endoplasmic reticulum] ⇌ Adenosine 3,5-Bismonophosphate [cytosol]. PAPitr, no gene assigned.
- Uridine-5'-Diphosphate-Glucuronate + thiomethyl-conjugate-acetaminophen → H+ + Uridine Diphosphate + glucuronide-thiomethyl-acetaminophen conjugate in the endoplasmic reticulum. glucuronidation of thiomethyl-acetaminophen conjugate in hepatocytes, no gene assigned. PMID 1026559. minor oxidative metabolites of acetaminophen, i.e., thiomethyl & thiomethyl-sulphoxide are glucuronidated ; sulphated for release into hepatic vein, ; finally in urine. One proton added to prodcut side for element & charge balance.
- glucuronide-thiomethyl-acetaminophen conjugate [cytosol] ⇌ glucuronide-thiomethyl-acetaminophen conjugate [endoplasmic reticulum]. GTACMPitr, no gene assigned.
- Oxygen + H+ + NADPH + thiomethyl-conjugate-acetaminophen → H2O + NADP+ + thiomethyl-sulphoxide-conjugate-acetaminophen in the endoplasmic reticulum. formation of thiomethyl-sulphoxide-conjugate of acetaminophen in hepatocytes, no gene assigned. PMID 11215692. minor oxidative metabolite of acetaminophen
- Uridine-5'-Diphosphate-Glucuronate + thiomethyl-sulphoxide-conjugate-acetaminophen → H+ + Uridine Diphosphate + thiomethyl-sulphoxide-acetaminophen-glucuronide in the endoplasmic reticulum. glucuronidation of thiomethyl-sulphoxide-conjugate of acetaminophen in hepatocytes, no gene assigned. PMID 1026559. minor oxidative metabolites of acetaminophen, i.e., thiomethyl & thiomethyl-sulphoxide are glucuronidated ; sulphated for release into hepatic vein, ; finally in urine. One proton added to prodcut side for element & charge balance.
- thiomethyl-sulphoxide-acetaminophen-glucuronide [cytosol] ⇌ thiomethyl-sulphoxide-acetaminophen-glucuronide [endoplasmic reticulum]. TSACMGLUCitr, no gene assigned.
- thiomethyl-sulphoxide-conjugate-acetaminophen [endoplasmic reticulum] ⇌ thiomethyl-sulphoxide-conjugate-acetaminophen [cytosol]. THSACMPitr, no gene assigned.
- 3'-Phosphoadenylyl Sulfate + thiomethyl-sulphoxide-conjugate-acetaminophen → H+ + Adenosine 3,5-Bismonophosphate + thiomethyl-sulphoxide-acetaminophen-sulphate in the cytosol. sulphation of thiomethyl-sulphoxide-conjugate of acetaminophen in hepatocytes, no gene assigned. PMID 1026559. minor oxidative metabolites of acetaminophen, i.e., thiomethyl & thiomethyl-sulphoxide are glucuronidated ; sulphated for release into hepatic vein, ; finally in urine. One proton added to prodcut side for element & charge balance.
- H2O [cytosol] + ATP [cytosol] + thiomethyl-sulphoxide-acetaminophen-sulphate [cytosol] → H+ [cytosol] + ADP [cytosol] + Orthophosphate [cytosol] + thiomethyl-sulphoxide-acetaminophen-sulphate [extracellular space]. efflux of thiomethyl-sulphoxide-acetaminophen-sulphate into hepatic vein, no gene assigned. PMID 1026559, 11215692. The urinary metabolites after a therapeutic dose of paracetamol were identified as free paracetamol, paracetamol sulphate, 3-hydroxy-paracetamol-3-sulphate, 3-methoxy-paracetamol sulphate, paracetamol glucuronide, 3-methoxy-paracetamol glucuronide, paracetamol 3-cysteine conjugate ; paracetamol 3-mercapturate.
- thiomethyl-conjugate-acetaminophen [endoplasmic reticulum] ⇌ thiomethyl-conjugate-acetaminophen [cytosol]. TMACMPitr, no gene assigned.
- 3'-Phosphoadenylyl Sulfate + thiomethyl-conjugate-acetaminophen → H+ + Adenosine 3,5-Bismonophosphate + sulphate-conjugate of thiomethyl-acetaminophen in the cytosol. sulphation of thiomethyl-acetaminophen conjugate in hepatocytes, no gene assigned. PMID 1026559. minor oxidative metabolites of acetaminophen, i.e., thiomethyl & thiomethyl-sulphoxide are glucuronidated ; sulphated for release into hepatic vein, ; finally in urine. One proton added to prodcut side for element & charge balance.
- H2O [cytosol] + ATP [cytosol] + sulphate-conjugate of thiomethyl-acetaminophen [cytosol] → H+ [cytosol] + ADP [cytosol] + Orthophosphate [cytosol] + sulphate-conjugate of thiomethyl-acetaminophen [extracellular space]. efflux of sulphate-thiomethyl-acetaminophen conjugate into hepatic vein, no gene assigned. PMID 1026559, 11215692. The urinary metabolites after a therapeutic dose of paracetamol were identified as free paracetamol, paracetamol sulphate, 3-hydroxy-paracetamol-3-sulphate, 3-methoxy-paracetamol sulphate, paracetamol glucuronide, 3-methoxy-paracetamol glucuronide, paracetamol 3-cysteine conjugate ; paracetamol 3-mercapturate.
- cerivastatin-M31 [cytosol] ⇌ cerivastatin-M31 [endoplasmic reticulum]. CRVSM31itr, no gene assigned.
- cerivastatin-M22 [endoplasmic reticulum] ⇌ cerivastatin-M22 [cytosol]. CRVSM22itr, no gene assigned.
- H2O + H+ + S-Adenosyl-L-Homocysteine + cerivastatin-M22 → S-Adenosyl-L-Methionine + cerivastatin-M1 in the cytosol. de-lactonization of cerivastatin-M22 to cerivastatin-M1 in hepatocytes, no gene assigned. PMID 9172950, 11950779, 15801541. glucuronidation is a mjor pathway for inter-conversion of free acid form ; lactone forms, ; subsequent elimination of the drug. CH3 in product not accounted for, hence, methyl group acceptor (SAH) ; donor (SAM) added for element & charge balance.
- S-Adenosyl-L-Methionine + 3-hydroxy-acetaminophen → H+ + S-Adenosyl-L-Homocysteine + 3-methoxy-acetaminophen in the cytosol. formation of 3-methoxy-acetaminophen in hepatocytes, no gene assigned. PMID 6705983, 3936286, 12418493, 12211390. Provison of methyl group by SAM. The methyl group of the thiomethyl derivatives originated from methionine in a reaction system believed to involve cysteine conjugate-lyase ; the thiomethyl shunt. Methionine acts as methyl group donor via SAM (PMID: 12211390). One proton added to product side for element & charge balance.
- 3'-Phosphoadenylyl Sulfate + S-Adenosyl-L-Homocysteine + 3-methoxy-acetaminophen → Adenosine 3,5-Bismonophosphate + S-Adenosyl-L-Methionine + sulphate-conjugate-3-methoxy-acetaminophen in the cytosol. sulphation of 3-methoxy-acetaminophen in hepatocytes, no gene assigned. PMID 1026559, 11215692. A comparison has been made of the urinary metabolites of volunteers who had taken therapeutic doses of paracetamol with those of persons who had taken an overdose in an attempt to highlight the metabolic changes associated with massive doses. The urinary metabolites after a therapeutic dose of paracetamol were identified as free paracetamol, paracetamol sulphate, 3-hydroxy-paracetamol-3-sulphate, 3-methoxy-paracetamol sulphate, paracetamol glucuronide, 3-methoxy-paracetamol glucuronide, paracetamol 3-cysteine conjugate ; paracetamol 3-mercapturate. Demethylation mechanism added for element & c
- H2O + 2 S-Adenosyl-L-Methionine + des-isoproylpropionic-acid-fluvastatin-CoA → 2 H+ + 2 S-Adenosyl-L-Homocysteine + CoA + des-isoproylpropionic-acid-fluvastatin in the cytosol. thioesterase/ hydrolase for release of des-isoproylpropionic-acid-fluvastatin in hepatocytes, no gene assigned. PMID 9804052, 8104114. The pathways of metabolism of FV In humans were : 1) hydroxylation at the 5- ; 6-positions of the Indole ring, 2) loss of the 1-isopropyl group, 3) i-oxldatIon, 4) lactone formation, 5) formation of the threo-isomer, ; 6) conjugatIon with eithr glucuronic acid or sulfate. Fluvastatin is almost completely metabolized in the liver by hydroxylation, N-dealkylation, ; beta-oxidation (Dain et al., 1993) before fecal excretion (> 90%) (Tse et al., 1992). C2H3 in reactant not accounted for.
- H+ + S-Adenosyl-L-Homocysteine + AM1A (cyclosporine) → S-Adenosyl-L-Methionine + AM1A4N (cyclosporine) in the cytosol. demethylation of AM1A to AM1A4N in hepatocytes, no gene assigned. PMID 8361996, 2568911, 10503812. Christians et al. (1991e) proposed a metabolic pathway after metabolism of cyclosporin metabolites with a defined structure by human liver microsomes, identification of the metabolites generated ; further metabolism of these isolated metabolites. 1986). It consists of four main branches originating from metabolites AM l, AM9, AM lc ; AM4N of which AM 1, AM9 ; AM4N are considered to be first generation metabolites, originating directly from cyclosporin. One proton added to reactant side for element & charge balance.
- H2O [cytosol] + ATP [cytosol] + AM1A4N (cyclosporine) [cytosol] → H+ [cytosol] + ADP [cytosol] + Orthophosphate [cytosol] + AM1A4N (cyclosporine) [extracellular space]. efflux of AM1A4N-cyclosporine into bile, no gene assigned. PMID 1788988, 8361996, 8595701, 3276417, 9626758. No transport protein has been identified. Hepatic ABCB1 transporter is inhibited by cyclosporine. In rat studies,  Cyclosporine A entered hepatocytes by passive diffusion ; was secreted by p-glycoprotein (PMID: 9626758).
- H+ + S-Adenosyl-L-Homocysteine + AM1c9 (cyclosporine) → S-Adenosyl-L-Methionine + AM1c4N9 (cyclosporine) in the cytosol. demethylation of AM1c9 to AM1c4N9 in hepatocytes (alternative mechanism), no gene assigned. PMID 8595701, 8361996. Alternative mechanism for formation of AM1c4N9 metabolite of cyclosporine, based on in vitro studies using human liver microsomes. One proton added to reactant side for element & charge balance.
- H2O [cytosol] + ATP [cytosol] + AM1c4N9 (cyclosporine) [cytosol] → H+ [cytosol] + ADP [cytosol] + Orthophosphate [cytosol] + AM1c4N9 (cyclosporine) [extracellular space]. efflux of AM1c4N9-cyclosporine into bile, no gene assigned. PMID 1788988, 8361996, 8595701, 3276417, 9626758. No transport protein has been identified. Hepatic ABCB1 transporter is inhibited by cyclosporine. In rat studies,  Cyclosporine A entered hepatocytes by passive diffusion ; was secreted by p-glycoprotein (PMID: 9626758).
- H+ + S-Adenosyl-L-Homocysteine + AM9 (cyclosporine) → S-Adenosyl-L-Methionine + AM4N9 (cyclosporine) in the cytosol. demethylation of AM9 to AM4N9 in hepatocytes, no gene assigned. PMID 8361996, 2568911, 10503812. Christians et al. (1991e) proposed a metabolic pathway after metabolism of cyclosporin metabolites with a defined structure by human liver microsomes, identification of the metabolites generated ; further metabolism of these isolated metabolites. 1986). It consists of four main branches originating from metabolites AM l, AM9, AM lc ; AM4N of which AM 1, AM9 ; AM4N are considered to be first generation metabolites, originating directly from cyclosporin. One proton added to reactant side for element & charge balance.
- AM4N9 (cyclosporine) [cytosol] ⇌ AM4N9 (cyclosporine) [extracellular space]. efflux of AM4N9-cyclosporine into hepatic vein, no gene assigned. PMID 8361996, 8595701, 3276417, 1788988, 9626758. No transport protein has been identified. Hepatic ABCB1 transporter is inhibited by cyclosporine. In rat studies,  Cyclosporine A entered hepatocytes by passive diffusion ; was secreted by p-glycoprotein (PMID: 9626758).
- H2O [cytosol] + ATP [cytosol] + AM4N9 (cyclosporine) [cytosol] → H+ [cytosol] + ADP [cytosol] + Orthophosphate [cytosol] + AM4N9 (cyclosporine) [extracellular space]. efflux of AM4N9-cyclosporine into bile, no gene assigned. PMID 8361996, 8595701, 3276417, 1788988, 9626758. No transport protein has been identified. Hepatic ABCB1 transporter is inhibited by cyclosporine. In rat studies,  Cyclosporine A entered hepatocytes by passive diffusion ; was secreted by p-glycoprotein (PMID: 9626758).
- AM4N9 (cyclosporine) [endoplasmic reticulum] ⇌ AM4N9 (cyclosporine) [cytosol]. AM4N9CSitr, no gene assigned.
- H+ + S-Adenosyl-L-Homocysteine + cyclosporine → S-Adenosyl-L-Methionine + AM4N (cyclosporine) in the cytosol. demethylation of cyclosporine to AM4N in hepatocytes, no gene assigned. PMID 8361996, 2568911, 10503812. Christians et al. (1991e) proposed a metabolic pathway after metabolism of cyclosporin metabolites with a defined structure by human liver microsomes, identification of the metabolites generated ; further metabolism of these isolated metabolites. 1986). It consists of four main branches originating from metabolites AM l, AM9, AM lc ; AM4N of which AM 1, AM9 ; AM4N are considered to be first generation metabolites, originating directly from cyclosporin. One proton added to reactant side for element & charge balance.
- H2O [cytosol] + ATP [cytosol] + AM4N (cyclosporine) [cytosol] → H+ [cytosol] + ADP [cytosol] + Orthophosphate [cytosol] + AM4N (cyclosporine) [extracellular space]. efflux of AM4N-cyclosporine into bile, no gene assigned. PMID 8361996, 8595701, 3276417, 1788988, 9626758. No transport protein has been identified. Hepatic ABCB1 transporter is inhibited by cyclosporine. In rat studies,  Cyclosporine A entered hepatocytes by passive diffusion ; was secreted by p-glycoprotein (PMID: 9626758).
- AM4N (cyclosporine) [cytosol] ⇌ AM4N (cyclosporine) [extracellular space]. efflux of AM4N (cyclosporine) into portal blood, no gene assigned. PMID 8849485, 1389941, 8361996, 8595701. No transporter identified, reaction added based on physiological evidence. The following metabolites were generated by human small intestinal microsomes: AM1, AM9, AM4N, AM1A, ; AM1AL. The metabolite pattern was similar to that after metabolism by liver microsomes.
- AM4N (cyclosporine) [cytosol] ⇌ AM4N (cyclosporine) [endoplasmic reticulum]. AM4NCSitr, no gene assigned.
- Oxygen + H+ + NADPH + AM4N (cyclosporine) → H2O + NADP+ + AM4N9 (cyclosporine) in the endoplasmic reticulum. oxidation of AM4N to AM4N9 in hepatocytes, no gene assigned. PMID 8361996, 2568911, 10503812. Christians et al. (1991e) proposed a metabolic pathway after metabolism of cyclosporin metabolites with a defined structure by human liver microsomes, identification of the metabolites generated ; further metabolism of these isolated metabolites. 1986). It consists of four main branches originating from metabolites AM l, AM9, AM lc ; AM4N of which AM 1, AM9 ; AM4N are considered to be first generation metabolites, originating directly from cyclosporin.
- H2O + H+ + S-Adenosyl-L-Homocysteine + cerivastatin-M31 → S-Adenosyl-L-Methionine + cerivastatin-M23 in the cytosol. de-lactonization of cerivastatin-M31 to cerivastatin-M23 in hepatocytes, no gene assigned. PMID 9172950, 11950779, 15801541. glucuronidation is a mjor pathway for inter-conversion of free acid form ; lactone forms, ; subsequent elimination of the drug. CH3 in product not accounted for, hence, methyl group acceptor (SAH) ; donor (SAM) added for element & charge balance.
- H2O [cytosol] + ATP [cytosol] + cerivastatin-M23 [cytosol] → H+ [cytosol] + ADP [cytosol] + Orthophosphate [cytosol] + cerivastatin-M23 [extracellular space]. efflux of cerivastatin-M23 into bile, encoded by ABCG2. ABCG2 localized at the caanlicular side of hepatocytes, acts as an efflux transporter of cerivastatin.
- cerivastatin-M23 [cytosol] ⇌ cerivastatin-M23 [extracellular space]. exit of cerivastatin-M23 into hepatic vein, no gene assigned. PMID 10976657. both urinary ; biliary routes of elimination of the degradative metabolites of cerivastatin has been shown.
- des-isoproylpropionic-acid-fluvastatin [cytosol] ⇌ des-isoproylpropionic-acid-fluvastatin [extracellular space]. exit of des-isoproylpropionic-acid-fluvastatin into hepatic vein, no gene assigned. PMID 8104114, 11368292. not detetcted in urine but found in plasma. Minor amounts of the conjugates of 5- ; 6-hydroxy-fluvastatin as well as the 4,5pentanoic acid derivative, the threo-isomer ; the trans-lactone of fluvastatin were detected in plasma.
- H2O [cytosol] + ATP [cytosol] + sulphate-conjugate-3-methoxy-acetaminophen [cytosol] → H+ [cytosol] + ADP [cytosol] + Orthophosphate [cytosol] + sulphate-conjugate-3-methoxy-acetaminophen [extracellular space]. efflux of sulphate-conjugate-3-methoxy-acetaminophen into hepatic vein, no gene assigned. PMID 1026559, 11215692. The urinary metabolites after a therapeutic dose of paracetamol were identified as free paracetamol, paracetamol sulphate, 3-hydroxy-paracetamol-3-sulphate, 3-methoxy-paracetamol sulphate, paracetamol glucuronide, 3-methoxy-paracetamol glucuronide, paracetamol 3-cysteine conjugate ; paracetamol 3-mercapturate.
- 3-methoxy-acetaminophen [cytosol] ⇌ 3-methoxy-acetaminophen [endoplasmic reticulum]. 3MEACMPitr, no gene assigned.
- cerivastatin-M1 [cytosol] ⇌ cerivastatin-M1 [extracellular space]. exit of cerivastatin-M1 into hepatic vein, no gene assigned. PMID 10976657. both urinary ; biliary routes of elimination of the degradative metabolites of cerivastatin has been shown.
- H2O [cytosol] + ATP [cytosol] + cerivastatin-M1 [cytosol] → H+ [cytosol] + ADP [cytosol] + Orthophosphate [cytosol] + cerivastatin-M1 [extracellular space]. efflux of cerivastatin-M1 into bile, encoded by ABCG2. ABCG2 localized at the caanlicular side of hepatocytes, acts as an efflux transporter of cerivastatin.
- Oxygen + H+ + NADPH + cerivastatin-M1 → H2O + NADP+ + cerivastatin-M24 in the endoplasmic reticulum. hydroxylation of cerivastatin-M1 to M24 in hepatocytes (EC 1.14.14.1, 1.14.13.-), encoded by CYP2C8 or CYP3A4. PMID 10976657, 12433802, 9172950, 20739906, 9804052, 11129127. M-24 results from the combination of both reactions as a secondary minor metabolite that is not detectable in human plasma. The HMG-CoA reductase inhibitory activity of the metabolites M-1, M-23 ; M-24 is similar to that of the parent drug, ; contributes 20 to 25%of totalHMG-CoAreductase inhibitory activity in plasma.
- Uridine-5'-Diphosphate-Glucuronate + cerivastatin-M1 → H+ + Uridine Diphosphate + cerivastatin-M1-glucuronide in the endoplasmic reticulum. glucuronidation of cerivastatin-M1 (EC 2.4.1.17), encoded by UGT1A1 or UGT1A3. PMID 9172950, 11950779, 15801541. glucuronidation is a mjor pathway for inter-conversion of free acid form ; lactone forms, ; subsequent elimination of the drug. One proton added to product side for element & charge balance.
- H2O + cerivastatin-M1-glucuronide → D-Glucuronate + cerivastatin-M1 in the endoplasmic reticulum. beta-glucuronidase of cerivastatin-M1-glucuronide to M1 form (EC 3.2.1.31), encoded by GUSB. PMID 9172950, 11950779, 15801541. glucuronidation is a mjor pathway for inter-conversion of free acid form ; lactone forms, ; subsequent elimination of the drug.
- Oxygen + H+ + NADPH + cerivastatin → H2O + NADP+ + cerivastatin-M23 in the endoplasmic reticulum. hydroxylation of cerivastatin to M23 in hepatocytes (EC 1.14.14.1), encoded by CYP2C8. PMID 12433802, 9172950, 10976657, 20739906, 9804052, 11129127. The formation of M-23 was predominantly mediated by CYP2C8, whereas both CYP2C8 ; CYP3A4 catalyzed the formation of M-1. The HMG-CoA reductase inhibitory activity of the metabolites M-1, M-23 ; M-24 is similar to that of the parent drug, ; contributes 20 to 25%of totalHMG-CoAreductase inhibitory activity in plasma.
- Uridine-5'-Diphosphate-Glucuronate + cerivastatin-M23 → H+ + Uridine Diphosphate + cerivastatin-M23-glucuronide in the endoplasmic reticulum. glucuronidation of cerivastatin-M23 (EC 2.4.1.17), encoded by UGT1A1 or UGT1A3. PMID 9172950, 11950779, 15801541. glucuronidation is a mjor pathway for inter-conversion of free acid form ; lactone forms, ; subsequent elimination of the drug. One proton added to product side for element & charge balance.
- H2O + cerivastatin-M23-glucuronide → D-Glucuronate + cerivastatin-M23 in the endoplasmic reticulum. beta-glucuronidase of cerivastatin-M23-glucuronide to M23 form (EC 3.2.1.31), encoded by GUSB. PMID 9172950, 11950779, 15801541. glucuronidation is a mjor pathway for inter-conversion of free acid form ; lactone forms, ; subsequent elimination of the drug.
- Bicarbonate [cytosol] + fluvastatin [extracellular space] ⇌ Bicarbonate [extracellular space] + fluvastatin [cytosol]. uptake of fluvastatin by enterocytes, encoded by SLCO2B1. OATP2B1 located at the apical surface of enterocytes of teh small intestine, aids in uptake of fluvastatin
- H2O [cytosol] + ATP [cytosol] + fluvastatin [cytosol] → H+ [cytosol] + ADP [cytosol] + Orthophosphate [cytosol] + fluvastatin [extracellular space]. efflux of fluvastatin into bile for excretion into faeces, no gene assigned. PMID 16046661, 16026004, 11368292. ABCC2 does not transport fluvastatin in hepatocytes (PMID: 16046661). Caco2 cells carry out the efflux of fluvastatin at the apical surface by ABCC2 (PMID: 16026004). Precise hepatocyte biliary efflux transporter not ellucidated, but involves active mechanisms as shwon in rats. 2% of oral dose recovered unchanged in faeces.
- fluvastatin [cytosol] ⇌ fluvastatin [extracellular space]. efflux of fluvastatin from enterocytes into portal blood, no gene assigned. PMID 11368292. Dissolution of fluvastatin along the gastrointestinal tract is rapid because of its high water solubility ; intestinal permeability. Fluvastatin efflux transporter are not identified. This reaction has been added based on physiological evidence.
- fluvastatin → threo-isomer of fluvastain in the cytosol. threo isomer formation of fluvastatin, no gene assigned. PMID 8104114. enzyme not known. Detected in plasma, in very minor proportions, at later time periods.
- threo-isomer of fluvastain [cytosol] ⇌ threo-isomer of fluvastain [extracellular space]. exit of threo-isomer of fluvastain into hepatic vein for excretion in urine, no gene assigned. PMID 8104114, 11368292. Minor amounts of the conjugates of 5- ; 6-hydroxy-fluvastatin as well as the 4,5pentanoic acid derivative, the threo-isomer ; the trans-lactone of fluvastatin were detected in plasma.
- fluvastatin [cytosol] ⇌ fluvastatin [peroxisome]. FVSitx, no gene assigned.
- NAD+ + CoA + H2O + fluvastatin → H+ + NADH + Acetyl Coenzyme A + Hydrogen Peroxide + deoxy-fluvastatin-dinor in the peroxisome. formation of deoxy-fluvastatin-dinor (EC 1.3.3.6, 4.2.1.17, 1.1.1.35, 2.3.1.16), encoded by ACOX1 or EHHADH or HSD17B4 or ACAA1. PMID 9804052, 8104114. probabaly beta-oxidation (as reaction involves loss of carbon atoms). The pathways of metabolism of FV In humans were : 1) hydroxylation at the 5- ; 6-positions of the Indole ring, 2) loss of the 1-isopropyl group, 3) i-oxldatIon, 4) lactone formation, 5) formation of the threo-isomer, ; 6) conjugatIon with eithr glucuronic acid or sulfate. Fluvastatin is almost completely metabolized in the liver by hydroxylation, N-dealkylation, ; beta-oxidation (Dain et al., 1993) before fecal excretion (> 90%) (Tse et al., 1992). One oxygen added to product side for element balance.
- deoxy-fluvastatin-dinor [cytosol] ⇌ deoxy-fluvastatin-dinor [peroxisome]. DEOXFVSitx, no gene assigned.
- ATP + CoA + fluvastatin → AMP + Diphosphate + fluvastatin-CoA form in the cytosol. FVSCOAhc, no gene assigned.
- fluvastatin-CoA form [cytosol] ⇌ fluvastatin-CoA form [peroxisome]. FVSCOAitx, no gene assigned.
- 4 NAD+ + 4 CoA + 2 Oxygen + NADPH + fluvastatin-CoA form → 4 H+ + 4 NADH + 4 Acetyl Coenzyme A + 2 Hydrogen Peroxide + 2 H2O + NADP+ + des-isoproylpropionic-acid-fluvastatin-CoA in the peroxisome. beta oxidation (4 cycles) & CYP oxidation of fluvastatin-CoA to des-isoproylpropionic-acid-fluvastatin-CoA in hepatocytes (EC 1.3.3.6, 4.2.1.17, 1.1.1.35, 2.3.1.16, 1.14.13.-), encoded by ACOX1 or EHHADH or HSD17B4 or ACAA1 or CYP2C9. PMID 9804052, 8104114. The pathways of metabolism of FV In humans were : 1) hydroxylation at the 5- ; 6-positions of the Indole ring, 2) loss of the 1-isopropyl group, 3) i-oxldatIon, 4) lactone formation, 5) formation of the threo-isomer, ; 6) conjugatIon with eithr glucuronic acid or sulfate. Fluvastatin is almost completely metabolized in the liver by hydroxylation, N-dealkylation, ; beta-oxidation (Dain et al., 1993) before fecal excretion (> 90%) (Tse et al., 1992).
- des-isoproylpropionic-acid-fluvastatin-CoA [peroxisome] ⇌ des-isoproylpropionic-acid-fluvastatin-CoA [cytosol]. PROFVSCOAitx, no gene assigned.
- fluvastatin [cytosol] ⇌ fluvastatin [endoplasmic reticulum]. FVSitr, no gene assigned.
- Oxygen + H+ + NADPH + fluvastatin → H2O + NADP+ + 5-hydroxy-fluvastatin in the endoplasmic reticulum. oxidation of fluvastatin to 5-hydroxy-fluvastatin in hepatocytes (EC 1.14.13.-, 1.14.14.1), encoded by CYP2C9 or CYP3A4 or CYP2C8 or CYP2D6. PMID 10064574, 11368292, 8104114, 9804052. In vitro metabolism studies, using human liver microsomal preparations, have demonstrated that fluvastatin is metabolised to 3 primary metabolites, 5-hydroxy-fluvastatin, 6-hydroxy-fluvastatin ; N-desisopropyl-fluvastatin. Main enzymes involved are CYP2C9, CYP3A4, ; CYP2C8. The most relevant enzyme for in vivo metabolic clearance of fluvastatin is predicted to be CYP2C9, because it is the only one forming all three metabolites found in vivo.
- Uridine-5'-Diphosphate-Glucuronate + 5-hydroxy-fluvastatin → H+ + Uridine Diphosphate + 5-hydroxy-fluvastatin-glucuronide in the endoplasmic reticulum. glucuronidation of 5-hydroxy-fluvastatin, no gene assigned. PMID 8104114. glucuronidated derivatives of 5-OH-fluvastatin, 6-OH-fluvastatin, & des-isopropyl-dihydro-fluvastatin-tetranor detected in plasma. One proton added to the product side for element & charge balancing.
- 5-hydroxy-fluvastatin-glucuronide [cytosol] ⇌ 5-hydroxy-fluvastatin-glucuronide [endoplasmic reticulum]. 5OHFVSGLUitr, no gene assigned.
- Uridine-5'-Diphosphate-Glucuronate + 5-hydroxy-fluvastatin → H+ + Uridine Diphosphate + 6-hydroxy-fluvastatin-glucuronide in the endoplasmic reticulum. glucuronidation of 6-hydroxy-fluvastatin, no gene assigned. PMID 8104114. glucuronidated derivatives of 5-OH-fluvastatin, 6-OH-fluvastatin, & des-isopropyl-dihydro-fluvastatin-tetranor detected in plasma. One proton added to the product side for element & charge balancing.
- 6-hydroxy-fluvastatin-glucuronide [cytosol] ⇌ 6-hydroxy-fluvastatin-glucuronide [endoplasmic reticulum]. 6OHFVSGLUitr, no gene assigned.
- 5-hydroxy-fluvastatin [endoplasmic reticulum] ⇌ 5-hydroxy-fluvastatin [cytosol]. 5OHFVSitr, no gene assigned.
- H2O [cytosol] + ATP [cytosol] + 5-hydroxy-fluvastatin [cytosol] → H+ [cytosol] + ADP [cytosol] + Orthophosphate [cytosol] + 5-hydroxy-fluvastatin [extracellular space]. efflux of 5-hydroxy-fluvastatin into bile for excretion into faeces, no gene assigned. PMID 16046661, 16026004, 11368292. exact ABC transporter not known, but active transport is involved. Biliary transport system involves ATP dependant transporters. Fluvastatin ; its major metabolites are eliminated  primarily via the bile ; recovered in the faeces, with 92  10% of a 10mg oral radiolabelled fluvastatin dose being excreted in the faeces ; 4.9  1.6% in the urine. The predominant metabolites detected in the faeces after single ; multiple oral doses were 5-hydroxy-fluvastatin, 6-hydroxy-fluvastatin ; des-isopropyl-fluvastatin.
- Oxygen + H+ + NADPH + fluvastatin → H2O + NADP+ + 6-hydroxy-fluvastatin in the endoplasmic reticulum. oxidation of fluvastatin to 6-hydroxy-fluvastatin in hepatocytes (EC 1.14.13.-), encoded by CYP2C9. PMID 10064574, 11368292, 8104114, 9804052. In vitro metabolism studies, using human liver microsomal preparations, have demonstrated that fluvastatin is metabolised to 3 primary metabolites, 5-hydroxy-fluvastatin, 6-hydroxy-fluvastatin ; N-desisopropyl-fluvastatin. Main enzymes involved are CYP2C9, CYP3A4, ; CYP2C8. The most relevant enzyme for in vivo metabolic clearance of fluvastatin is predicted to be CYP2C9, because it is the only one forming all three metabolites found in vivo.
- 6-hydroxy-fluvastatin [cytosol] ⇌ 6-hydroxy-fluvastatin [endoplasmic reticulum]. 6OHFVSitr, no gene assigned.
- Uridine-5'-Diphosphate-Glucuronate + fluvastatin → H+ + Uridine Diphosphate + fluvstatin-glucuronide in the endoplasmic reticulum. glucuronidation of fluvastatin, no gene assigned. PMID 15801541, 11950779, 8104114. glucuronidation has been described for simvastatin, atorvastatin & cerivastatin (PMID: 11950779). Glucuronidated metabolites have been identified for fluvastatin in urine. Glucuronidation is an important intermediate step in conversion of acid to lactone formation. One proton added to product side for element & charge balancing.
- fluvstatin-glucuronide → D-Glucuronate + trans-lactone-fluvastatin in the endoplasmic reticulum. spontaneous conversion of glucuronide to trans-lactone-fluvastatin in hepatocytes, no gene assigned. PMID 15801541, 11950779, 8104114. glucuronidation has been described for simvastatin, atorvastatin & cerivastatin (PMID: 11950779). Glucuronidated metabolites have been identified for fluvastatin in urine. Glucuronidation is an important intermediate step in conversion of acid to lactone formation.
- H2O + trans-lactone-fluvastatin → fluvastatin in the endoplasmic reticulum. hydrolysis of lactone to fluvastatin in hepatocytes, no gene assigned. PMID 15801541, 11950779, 8104114. glucuronidation has been described for simvastatin, atorvastatin & cerivastatin (PMID: 11950779). Glucuronidated metabolites have been identified for fluvastatin in urine. Glucuronidation is an important intermediate step in conversion of acid to lactone formation.
- trans-lactone-fluvastatin [endoplasmic reticulum] ⇌ trans-lactone-fluvastatin [cytosol]. TLACFVSitr, no gene assigned.
- trans-lactone-fluvastatin [cytosol] ⇌ trans-lactone-fluvastatin [extracellular space]. exit of trans-lactone-fluvastatin into hepatic vein for excretion in urine, no gene assigned. PMID 8104114, 11368292. Minor amounts of the conjugates of 5- ; 6-hydroxy-fluvastatin as well as the 4,5pentanoic acid derivative, the threo-isomer ; the trans-lactone of fluvastatin were detected in plasma.
- Bicarbonate [cytosol] + pitavastatin [extracellular space] ⇌ Bicarbonate [extracellular space] + pitavastatin [cytosol]. uptake of pitavastatin by enterocytes, encoded by SLCO1A2 or SLCO2B1. OATP1A2 & OATP2B1 are involved in uptake of pitavastatin by enterocytes.
- Bicarbonate [cytosol] + pravastatin [extracellular space] ⇌ Bicarbonate [extracellular space] + pravastatin [cytosol]. uptake of pravastatin by enterocytes, encoded by SLCO2B1. PMID 12724351. The present study clarified by immunohistochemical analysis that in human small intestine, OATP-B is localized at the apical membrane of enterocytes. These observations strongly suggested that OATP-B is involved in the intestinal apical membrane transport of pravastatin. The Km value of pravastatin uptake by the membrane vesicles at pH 5.5 (15.2 mM) (Tamai et al., 1995a) was similar to IC50 value of pravastatin for the uptake of estrone-3-sulfate by OATP-B.
- Bicarbonate [cytosol] + rosuvastatin [extracellular space] ⇌ Bicarbonate [extracellular space] + rosuvastatin [cytosol]. uptake of rosuvastatin by enterocytes, encoded by SLCO1A2 or SLCO2B1. OATP1A2 & OATP2B1 are involved in uptake of rosuvastatin by enterocytes.
- Bicarbonate [cytosol] + simvastatin lactone form [extracellular space] ⇌ Bicarbonate [extracellular space] + simvastatin lactone form [cytosol]. uptake of simvastatin by hepatocytes, encoded by SLCO1B1. PMID 21245207, 19785645, 21942630, 21436344, 9334206. precise transport mechanism of human OATPs have not been elucidated, although, in rats bicarbonate exchange has been shown in vitro experiments (PMID: 9334206), however, suggested to be organic anion antiporter, with bicarbonate ; statins (Russel, F. G. M. (2010). Transporters: Importance in Drug Absorption, Distribution, ; Removal, Enzyme- ; Transporter-Based Drug-Drug Interactions. K. S. Pang, A. D. Rodrigues ; R. M. Peter, Springer New York: 27-49.). OATP1B1 has been found to be epressed in many tissues at the m-RNA level, but only liver has protein level expression. Simvastatin is a substr
- H2O [cytosol] + ATP [cytosol] + simvastatin lactone form [cytosol] → H+ [cytosol] + ADP [cytosol] + Orthophosphate [cytosol] + simvastatin lactone form [extracellular space]. efflux of simvastatin by P-gp from the enterocytes into lumen (EC 3.6.3.44), encoded by ABCB1. PMID 15616150. Bogman et al. (2001) confirmed that simvastatin, lovastatin, ; atorvastatin were P-glycoprotein inhibitors, whereas pravastatin was not. The lactone form of all three statins (i.e., atorvastatin, lovastatin, ; simvastatin) exhibited more potent P-glycoprotein inhibition compared with their corresponding acid forms. The IC50 values were similar among the three lactones ; up to 10-fold lower compared with their acid form. Pravastatin (acid form only), although much more hydrophilic compared with other three statins in the acid form, showed similar weak inhibition.
- simvastatin lactone form [extracellular space] ⇌ simvastatin lactone form [cytosol]. uptake of simvastatin by enterocytes, no gene assigned. PMID 16714062. all statins currently in market are well absorbed from the intestine. Simvastatin ; lovastatin are lipophylic, cross cell membrane by passive diffusion.
- H2O + simvastatin lactone form → H+ + simvastatin dihydroxy acid form in the cytosol. conversion of simvastatin pro-drug to active form (EC 3.1.1.2), encoded by PON3. PMID 1976071, 9321523, 1971563, 11950779. the pro-durg undrgoes hydrolysis to release the hydroxy acid form, which is the most potent inhibitor of HMG-CoA reductase enzyme. Dogs are most comparable to humans for metabolism of xenobiotics, where, the acid form is then released into plasma after extensive metabolism.
- H2O [cytosol] + ATP [cytosol] + simvastatin dihydroxy acid form [cytosol] → H+ [cytosol] + ADP [cytosol] + Orthophosphate [cytosol] + simvastatin dihydroxy acid form [extracellular space]. efflux of simvastatin dihydroxy acid form into bile, encoded by ABCB1. PMID 19482594, 16321621, 15497697. Canalicular excretion of biliary constituents is the rate-limiting step of bile formation since biliary constituents are excreted against high concentration gradients into bile. ABC transporters on the canalicular membrane (facing bile) export drugs into the bile. Overlapping substrate specificities between the uptake transporters (OATP family) ; efflux transporters (MRP family) make the vectorial transport of organic anions highly efficient. Similar transport systems also are present in the intestine, renal tubules, ; endothelial cells of the brain capillaries. Further, ABCB1 has been shown t